Automatic matches of the figure's words to Homo sapiens gene names (unchecked): E2F1, GSKIP, GSK3B, APLN

Caption: Hypothetical model explaining the dysfunctional Wnt–β-catenin signaling in PPARγ deficiency. We propose a model where loss of PPARγ leads to impaired angiogenesis through a dysfunctional Wnt–β-catenin signaling pathway. PPARγ contributes to the activity of the Wnt–β-catenin signaling pathway by regulating E2F1 expression, which is essential in sustaining critical levels of GSKIP in PMVECs and contributes to the migration capacity of PMVECs. GSKIP inhibits GSK3β to inactivate the degradation complex of β-catenin (β-C). This allows β-catenin to accumulate and form complexes with its co-factors such as PPARγ (). The PPARγ–β-catenin complex translocates into the nucleus and regulates genes important for endothelial cell homeostasis. APLN, apelin.
Paper: Loss of PPARγ in endothelial cells leads to impaired angiogenesis. Sanna Vattulainen-Collanus, et al. J Cell Sci. 2016 Feb 15;129(4):693-705. PMC5108588, Fig. 8
Pathway figure: Hypothetical model explaining the dysfunctional Wnt–Beta-catenin signaling in PPARG deficiency
